uridine(20a) in tRNA (cpd42471) in ModelSEED biochemistry

Formed in:
- NADP + 5,6-dihydrouridine(20a) in tRNA <=> NADPH + H+ + uridine(20a) in tRNA (rxn53479)
- NAD + 5,6-dihydrouridine(20a) in tRNA <=> NADH + H+ + uridine(20a) in tRNA (rxn53480)